Reactions and enzymes of one metabolic pathway
- aspartate kinase (EC 2.7.2.4) [Saccharomyces cerevisiae S288C HOM3; Escherichia coli K-12 thrA, metL, lysC; Arabidopsis thaliana AK1, AK2, AK3, AKHSDH1, AKHSDH2; Bacillus subtilis subsp. subtilis str. 168 dapG, lysC, yclM]: ATP + L-aspartate = ADP + 4-phospho-L-aspartate
   note: natural substrates
   ids: KEGG R00480; MetaCyc ASPARTATEKIN-RXN; SABIO-RK 912; BRENDA BR47827
- 3-amino-4-hydroxybenzoate synthase (EC 4.1.99.20); no enzyme assigned: 2-amino-4,5-dihydroxy-6-oxo-7-(phosphooxy)heptanoate = 3-amino-4-hydroxybenzoate + phosphate + 2 H2O
   note: natural substrates
   ids: MetaCyc RXN-13866; SABIO-RK 12674; BRENDA BR50715
- 2-amino-4,5-dihydroxy-6-oxo-7-(phosphooxy)heptanoate synthase (EC 4.1.2.56); no enzyme assigned: 2-amino-4,5-dihydroxy-6-oxo-7-(phosphooxy)heptanoate = glycerone phosphate + L-aspartate 4-semialdehyde
   note: natural substrates
   ids: MetaCyc RXN-13865; SABIO-RK 12673; BRENDA BR50999
- grixazone synthase (EC 1.10.3.15): 2 3-amino-4-hydroxybenzoate + N-acetyl-L-cysteine + 2 O2 = grixazone B + 4 H2O + CO2
   note: natural substrates
   ids: MetaCyc RXN-15414; BRENDA BR51024
- grixazone synthase (EC 1.10.3.15): 3-amino-4-hydroxybenzaldehyde + N-acetyl-L-cysteine + dioxygen = grixazone A + H2O + formate + H+
   note: This reaction is unbalanced because the complete reaction equation has not been defined |CITS: [16282322]|.; natural substrates
   ids: MetaCyc RXN-13868
- no enzyme assigned: 3-amino-4-hydroxybenzoate + ATP + NADPH + H+ = 3-amino-4-hydroxybenzaldehyde + AMP + NADP+ + diphosphate
   note: natural substrates
   ids: MetaCyc RXN-13867
- no enzyme assigned: 3-amino-4-hydroxybenzoate + ATP + NADH + H+ = 3-amino-4-hydroxybenzaldehyde + AMP + NAD+ + diphosphate
   note: natural substrates
   ids: MetaCyc RXN-13867_WOP
- aspartate-semialdehyde dehydrogenase (EC 1.2.1.11) [Saccharomyces cerevisiae S288C HOM2; Escherichia coli K-12 asd; Bacillus subtilis subsp. subtilis str. 168 asd]: L-aspartate 4-semialdehyde + phosphate + NADP+ = L-4-aspartyl phosphate + NADPH + H+
   note: natural substrates
   ids: KEGG R02291; MetaCyc ASPARTATE-SEMIALDEHYDE-DEHYDROGENASE-RXN; SABIO-RK 2255; BRENDA BR36772
- no enzyme assigned: grixazone A + NAD+ + H2O = grixazone B + NADH + H+
   note: This oxidation reaction has not been characterized |CITS: [17337580]|.; natural substrates
   ids: MetaCyc RXN-13869
Gene names in square brackets are Swiss-Prot proteins with that EC number.

Pathway: grixazone biosynthesis (MetaCyc pathway; reactions matched in BKMS-react)